MNXR190698: Adenosine 5"-phosphosulfate transport, chloroplast

Reaction: adenosine 5'-phosphosulfate [side 1] = adenosine 5'-phosphosulfate [side 2]
Mass and charge balanced. Transport between compartments.
Compounds:
- adenosine 5'-phosphosulfate (MNXM1103086; chebi:58243), C10H12N5O10PS, charge -2, SMILES NC1=NC=NC2=C1N=CN2[C@@H]1O[C@H](COP(=O)([O-])OS(=O)(=O)[O-])[C@@H](O)[C@H]1O

The same reaction in each source database:
- BiGG APSt_h (Adenosine 5"-phosphosulfate transport, chloroplast): Adenosine 5'-phosphosulfate [chloroplast] = Adenosine 5'-phosphosulfate [cytosol]
- BiGG APStn (Adenosine 5'-phosphosulfate transport, nucleus): Adenosine 5'-phosphosulfate [nucleus] = Adenosine 5'-phosphosulfate [cytosol]
- ModelSEED rxn34541 (adenosine 5'-phosphosulfate transport, nucleus; R_APStn; adenosine 5'-phosphosulfate transport): APS [inside] = APS [outside]
